# testis-specific kinase 1
KEGG ortholog K08841
Symbol: TESK1
EC: 2.7.12.1

[Functional classification]
  KEGG Orthology (KO) > Brite Hierarchies > Protein families: metabolism > Protein kinases
  Enzymes > 2. Transferases > 2.7  Transferring phosphorus-containing groups > 2.7.12  Dual-specificity kinases (those acting on Ser/Thr and Tyr residues) > 2.7.12.1  dual-specificity kinase
  Protein kinases > Serine/threonine kinases: TKL group > LISK family [OT]

[Genes in model organisms]
  Homo sapiens (human): TESK1
  Mus musculus (house mouse): Tesk1
  Rattus norvegicus (rat): Tesk1
  Danio rerio (zebrafish): tesk1a, tesk1b

[References]
  Toshima J et al. Identification and characterization of a novel protein kinase, TESK1, specifically expressed in testicular germ cells. J Biol Chem 270:31331-7 (1995) PMID:8537404
